MNXR157630: Galactolipid galactosyltransferase(20:5(5Z,8Z,11Z,14Z,17Z)/16:0)

Reaction: 1,2-Diacyl-sn-glycerol(18:1(9Z)/16:3(6Z,9Z,12Z)) + Digalactosyl-diacylglycerol(20:5(5Z,8Z,11Z,14Z,17Z)/16:0) = 1,2-Diacyl-3-O-galactosyl-sn-glycerol(18:1(9Z)/16:3(6Z,9Z,12Z)) + 1,2-Diacyl-3-O-galactosyl-sn-glycerol(20:5(5Z,8Z,11Z,14Z,17Z)/16:0)
Not balanced or not checked.
Compounds:
- 1,2-Diacyl-sn-glycerol(18:1(9Z)/16:3(6Z,9Z,12Z)) (MNXM1091543; biggM:12dgr1819Z163n4)
- Digalactosyl-diacylglycerol(20:5(5Z,8Z,11Z,14Z,17Z)/16:0) (MNXM1092844; biggM:dgdg205n3160)
- 1,2-Diacyl-3-O-galactosyl-sn-glycerol(18:1(9Z)/16:3(6Z,9Z,12Z)) (MNXM1093375; biggM:mgdg1819Z163n4)
- 1,2-Diacyl-3-O-galactosyl-sn-glycerol(20:5(5Z,8Z,11Z,14Z,17Z)/16:0) (MNXM1093377; biggM:mgdg205n3160)

The same reaction in each source database:
- BiGG GGGT_EPA_PALM_15_h (Galactolipid galactosyltransferase(20:5(5Z,8Z,11Z,14Z,17Z)/16:0)): Digalactosyl-diacylglycerol(20:5(5Z,8Z,11Z,14Z,17Z)/16:0) + 1,2-Diacyl-sn-glycerol(18:1(9Z)/16:3(6Z,9Z,12Z)) = 1,2-Diacyl-3-O-galactosyl-sn-glycerol(20:5(5Z,8Z,11Z,14Z,17Z)/16:0) + 1,2-Diacyl-3-O-galactosyl-sn-glycerol(18:1(9Z)/16:3(6Z,9Z,12Z))
